Organism: Helicobacter pylori (strain J99 / ATCC 700824) (Campylobacter pylori J99)

Member: Bifunctional protein FolD, gene folD (jhp_0524), UniProt Q9ZLQ4, EC 1.5.1.5, 3.5.4.9
  (6R)-5,10-methylene-5,6,7,8-tetrahydrofolate + NADP(+) = (6R)-5,10-methenyltetrahydrofolate + NADPH [RHEA:22812]
  (6R)-5,10-methenyltetrahydrofolate + H2O = (6R)-10-formyltetrahydrofolate + H(+) [RHEA:23700]
  Evidence for the pathway: by sequence model
Member: Serine hydroxymethyltransferase, gene glyA (jhp_0171), UniProt Q9ZMP7, EC 2.1.2.1
  (6R)-5,10-methylene-5,6,7,8-tetrahydrofolate + glycine + H2O = (6S)-5,6,7,8-tetrahydrofolate + L-serine [RHEA:15481]
  Cofactors: pyridoxal 5'-phosphate
  Location: Cytoplasm
  Evidence for the pathway: by sequence model

Pathway: tetrahydrofolate interconversion (one-carbon metabolism) in Helicobacter pylori (strain J99 / ATCC 700824) (Campylobacter pylori J99).
